Protein: CSNK1A1 (casein kinase 1 alpha 1)
Species: Homo sapiens
Database: PhosphoSitePlus regulatory sites
Protein type: EC 2.7.11.1; KINASE; Kinase, protein; Protein kinase, CK1; Protein kinase, Ser/Thr (non-receptor)
UniProt: P48729

Modified sites with a known effect (8):
- K8 ubiquitylation: MASSSGSkAEFIVGG | function: protein degradation | PMID 26909574
- K62 ubiquitylation: PQLLYESkLYKILQG | domain Pkinase | function: protein degradation | PMID 26909574
- K65 ubiquitylation: LYESKLYkILQGGVG | domain Pkinase | function: protein degradation | PMID 26909574
- T169 phosphorylation: KKYRDNRtRQHIPYR | domain Pkinase | function: phosphorylation; enzymatic activity, induced | process: carcinogenesis, induced; cell growth, induced; transcription, induced; signaling pathway regulation | note: induces QIK phosphorylation thereby inducing the Wnt/?-catenin signaling pathway | PMID 35277657
- K179 ubiquitylation: HIPYREDkNLTGTAR | domain Pkinase | function: protein degradation | PMID 26909574
- S218 phosphorylation: LMYFNRTsLPWQGLK | domain Pkinase | function: molecular association, regulation | protein binding: 14-3-3 eta (induced) | PMID 19860830
- K225 ubiquitylation: SLPWQGLkAATKKQK | domain Pkinase | function: protein degradation | PMID 26909574
- S242 phosphorylation: KISEKKMsTPVEVLC | domain Pkinase | function: molecular association, regulation | protein binding: 14-3-3 eta (induced) | PMID 19860830
